Organism: Homo sapiens

Complexes listed under this subunit:
Complexin complex ([this subunit], CPLX1, CPLX3): CPLX1, [this subunit], CPLX3 [CORUM, Compleat; PMID 15911881]

Subunit: STX3